Data on one enzyme class from the literature (BRENDA) (part 5 of 11)
Reaction: 2 L-ascorbate +

Function:
- abiotic stress modulates structural changes in AtAPX1 protein and function in vivo. The recombinant AtAPX1 protein shows oligomeric forms besides the major dimeric form, and these different forms appear to play varying roles depending on the structural status of the protein. The protein exhibits a transition from dimeric units to HMW complexes under heat stress, whereas the HMW complexes are dissociated under salt stress; Arabidopsis thaliana [Kaur 2021]
- bioinformatics methods and public databases are used to evaluate the physicochemical properties, conserved motifs, potential modifications and cis-elements in all the APXs, and protein-protein network and expression profiles of rice APX isozymes, and three-dimensional modeling using the enzyme structure (PDB ID 1apx), overview; Oryza sativa Japonica Group [Wu 2019]
- bioinformatics methods and public databases are used to evaluate the physicochemical properties, conserved motifs, potential modifications and cis-elements in all the APXs, and protein-protein network and expression profiles of rice APX isozymes, and three-dimensional modeling using the enzyme structure (PDB ID 1iyn), overview; Oryza sativa Japonica Group [Wu 2019]
- bioinformatics methods and public databases are used to evaluate the physicochemical properties, conserved motifs, potential modifications and cis-elements in all the APXs, and protein-protein network and expression profiles of rice APX isozymes, and three-dimensional modeling using the enzyme structure (PDB ID 5jqr), overview; Oryza sativa Japonica Group [Wu 2019]
- bioinformatics methods and public databases are used to evaluate the physicochemical properties, conserved motifs, potential modifications and cis-elements in all the APXs, and protein-protein network and expression profiles of rice APX isozymes, modeling, overview; Chlamydomonas reinhardtii, Populus trichocarpa, Arabidopsis thaliana, Physcomitrium patens [Wu 2019]
- possible substrate binding sites include His42, His162 and Asp20, substrate docking study; Rhus chinensis [Ma 2019]
- the coding sequence of APX6 is a potential target of miR398, which is a key regulator of copper redistribution; Arabidopsis thaliana [Chen 2021]
- the enzyme contains a H2O2 binding domain, the critical residues that coordinate binding of H2O2 by APX are R158,W161, and H162(numbering according to the chloroplastic ascorbate peroxidase from tobacco plants); Leptomonas seymouri, Euglena gracilis, Crithidia thermophila [Skodova-Sverakova 2020]
- the enzyme contains a H2O2 binding domain, the critical residues that coordinate binding of H2O2 by APX are R158,W161, and H162(numbering according to the chloroplastic ascorbate peroxidase from tobacco plants). Enzyme domain structure, overview; Novymonas esmeraldas [Skodova-Sverakova 2020]
- evolution (APX belongs to the class I heme-peroxidases, isozyme AtAPX1 belongs to group I. APXs in the selected plant species show high evolutionary conservation and are able to divide into seven groups, group I to VII. Members in the groups contain abundant phosphorylation sites. Group I and VII have only protein kinase C site. Additionally, promoters of the APXs contain abundant stress-related cis-elements. APX is comprised of different isozymes, which are encoded by a multi-gene family and found in many compartments of cell); Arabidopsis thaliana [Wu 2019]
- evolution (APX belongs to the class I heme-peroxidases, isozyme AtAPX2 belongs to group I. APXs in the selected plant species show high evolutionary conservation and are able to divide into seven groups, group I to VII. Members in the groups contain abundant phosphorylation sites. Group I and VII have only protein kinase C site. Additionally, promoters of the APXs contain abundant stress-related cis-elements. APX is comprised of different isozymes, which are encoded by a multi-gene family and found in many compartments of cell); Arabidopsis thaliana [Wu 2019]
- evolution (APX belongs to the class I heme-peroxidases, isozyme AtAPX3 belongs to group II. APXs in the selected plant species show high evolutionary conservation and are able to divide into seven groups, group I to VII. Members in the groups contain abundant phosphorylation sites. Group I and VII have only protein kinase C site. Additionally, promoters of the APXs contain abundant stress-related cis-elements. APX is comprised of different isozymes, which are encoded by a multi-gene family and found in many compartments of cell); Arabidopsis thaliana [Wu 2019]
- evolution (APX belongs to the class I heme-peroxidases, isozyme AtAPX5 belongs to group II. APXs in the selected plant species show high evolutionary conservation and are able to divide into seven groups, group I to VII. Members in the groups contain abundant phosphorylation sites. Group I and VII have only protein kinase C site. Additionally, promoters of the APXs contain abundant stress-related cis-elements. APX is comprised of different isozymes, which are encoded by a multi-gene family and found in many compartments of cell); Arabidopsis thaliana [Wu 2019]
- evolution (APX belongs to the class I heme-peroxidases, isozyme AtAPX6 belongs to group V. APXs in the selected plant species show high evolutionary conservation and are able to divide into seven groups, group I to VII. Members in the groups contain abundant phosphorylation sites. Group I and VII have only protein kinase C site. Additionally, promoters of the APXs contain abundant stress-related cis-elements. APX is comprised of different isozymes, which are encoded by a multi-gene family and found in many compartments of cell); Arabidopsis thaliana [Wu 2019]
- evolution (APX belongs to the class I heme-peroxidases, isozyme AtSAPX belongs to group IV. APXs in the selected plant species show high evolutionary conservation and are able to divide into seven groups, group I to VII. Members in the groups contain abundant phosphorylation sites. Group I and VII have only protein kinase C site. Additionally, promoters of the APXs contain abundant stress-related cis-elements. APX is comprised of different isozymes, which are encoded by a multi-gene family and found in many compartments of cell); Arabidopsis thaliana [Wu 2019]
- evolution (APX belongs to the class I heme-peroxidases, isozyme AtTAPX belongs to group IV. APXs in the selected plant species show high evolutionary conservation and are able to divide into seven groups, group I to VII. Members in the groups contain abundant phosphorylation sites. Group I and VII have only protein kinase C site. Additionally, promoters of the APXs contain abundant stress-related cis-elements. APX is comprised of different isozymes, which are encoded by a multi-gene family and found in many compartments of cell); Arabidopsis thaliana [Wu 2019]
- evolution (APX belongs to the class I heme-peroxidases, isozyme CreAPX1 belongs to group IV. APXs in the selected plant species show high evolutionary conservation and are able to divide into seven groups, group I to VII. Members in the groups contain abundant phosphorylation sites. Group I and VII have only protein kinase C site. Additionally, promoters of the APXs contain abundant stress-related cis-elements. APX is comprised of different isozymes, which are encoded by a multi-gene family and found in many compartments of cell); Chlamydomonas reinhardtii [Wu 2019]
- evolution (APX belongs to the class I heme-peroxidases, isozyme CreAPX2 belongs to group V. APXs in the selected plant species show high evolutionary conservation and are able to divide into seven groups, group I to VII. Members in the groups contain abundant phosphorylation sites. Group I and VII have only protein kinase C site. Additionally, promoters of the APXs contain abundant stress-related cis-elements. APX is comprised of different isozymes, which are encoded by a multi-gene family and found in many compartments of cell); Chlamydomonas reinhardtii [Wu 2019]
- evolution (APX belongs to the class I heme-peroxidases, isozyme CreAPX4 belongs to group VI. APXs in the selected plant species show high evolutionary conservation and are able to divide into seven groups, group I to VII. Members in the groups contain abundant phosphorylation sites. Group I and VII have only protein kinase C site. Additionally, promoters of the APXs contain abundant stress-related cis-elements. APX is comprised of different isozymes, which are encoded by a multi-gene family and found in many compartments of cell); Chlamydomonas reinhardtii [Wu 2019]
- evolution (APX belongs to the class I heme-peroxidases, isozyme CreAPXheme belongs to group III. APXs in the selected plant species show high evolutionary conservation and are able to divide into seven groups, group I to VII. Members in the groups contain abundant phosphorylation sites. Group I and VII have only protein kinase C site. Additionally, promoters of the APXs contain abundant stress-related cis-elements. APX is comprised of different isozymes, which are encoded by a multi-gene family and found in many compartments of cell); Chlamydomonas reinhardtii [Wu 2019]
- evolution (APX belongs to the class I heme-peroxidases, isozyme OsAPX1 belongs to group I. APXs in the selected plant species show high evolutionary conservation and are able to divide into seven groups, group I to VII. Members in the groups contain abundant phosphorylation sites. Group I and VII have only protein kinase C site. Additionally, promoters of the APXs contain abundant stress-related cis-elements. APX is comprised of different isozymes, which are encoded by a multi-gene family and found in many compartments of cell); Oryza sativa Japonica Group [Wu 2019]
- evolution (APX belongs to the class I heme-peroxidases, isozyme OsAPX2 belongs to group I. APXs in the selected plant species show high evolutionary conservation and are able to divide into seven groups, group I to VII. Members in the groups contain abundant phosphorylation sites. Group I and VII have only protein kinase C site. Additionally, promoters of the APXs contain abundant stress-related cis-elements. APX is comprised of different isozymes, which are encoded by a multi-gene family and found in many compartments of cell); Oryza sativa Japonica Group [Wu 2019]
- evolution (APX belongs to the class I heme-peroxidases, isozyme OsAPX3 belongs to group II. APXs in the selected plant species show high evolutionary conservation and are able to divide into seven groups, group I to VII. Members in the groups contain abundant phosphorylation sites. Group I and VII have only protein kinase C site. Additionally, promoters of the APXs contain abundant stress-related cis-elements. APX is comprised of different isozymes, which are encoded by a multi-gene family and found in many compartments of cell); Oryza sativa Japonica Group [Wu 2019]
- evolution (APX belongs to the class I heme-peroxidases, isozyme OsAPX4 belongs to group II. APXs in the selected plant species show high evolutionary conservation and are able to divide into seven groups, group I to VII. Members in the groups contain abundant phosphorylation sites. Group I and VII have only protein kinase C site. Additionally, promoters of the APXs contain abundant stress-related cis-elements. APX is comprised of different isozymes, which are encoded by a multi-gene family and found in many compartments of cell); Oryza sativa Japonica Group [Wu 2019]
- evolution (APX belongs to the class I heme-peroxidases, isozyme OsAPX5 belongs to group IV. APXs in the selected plant species show high evolutionary conservation and are able to divide into seven groups, group I to VII. Members in the groups contain abundant phosphorylation sites. Group I and VII have only protein kinase C site. Additionally, promoters of the APXs contain abundant stress-related cis-elements. APX is comprised of different isozymes, which are encoded by a multi-gene family and found in many compartments of cell); Oryza sativa Japonica Group [Wu 2019]
- evolution (APX belongs to the class I heme-peroxidases, isozyme OsAPX6 belongs to group IV. APXs in the selected plant species show high evolutionary conservation and are able to divide into seven groups, group I to VII. Members in the groups contain abundant phosphorylation sites. Group I and VII have only protein kinase C site. Additionally, promoters of the APXs contain abundant stress-related cis-elements. APX is comprised of different isozymes, which are encoded by a multi-gene family and found in many compartments of cell); Oryza sativa Japonica Group [Wu 2019]
- evolution (APX belongs to the class I heme-peroxidases, isozyme OsAPX7 belongs to group IV. APXs in the selected plant species show high evolutionary conservation and are able to divide into seven groups, group I to VII. Members in the groups contain abundant phosphorylation sites. Group I and VII have only protein kinase C site. Additionally, promoters of the APXs contain abundant stress-related cis-elements. APX is comprised of different isozymes, which are encoded by a multi-gene family and found in many compartments of cell); Oryza sativa Japonica Group [Wu 2019]
- evolution (APX belongs to the class I heme-peroxidases, isozyme OsAPX8 belongs to group IV. APXs in the selected plant species show high evolutionary conservation and are able to divide into seven groups, group I to VII. Members in the groups contain abundant phosphorylation sites. Group I and VII have only protein kinase C site. Additionally, promoters of the APXs contain abundant stress-related cis-elements. APX is comprised of different isozymes, which are encoded by a multi-gene family and found in many compartments of cell); Oryza sativa Japonica Group [Wu 2019]
- evolution (APX belongs to the class I heme-peroxidases, isozyme PpAPX-S belongs to group IV. APXs in the selected plant species show high evolutionary conservation and are able to divide into seven groups, group I to VII. Members in the groups contain abundant phosphorylation sites. Group I and VII have only protein kinase C site. Additionally, promoters of the APXs contain abundant stress-related cis-elements. APX is comprised of different isozymes, which are encoded by a multi-gene family and found in many compartments of cell); Physcomitrium patens [Wu 2019]
- evolution (APX belongs to the class I heme-peroxidases, isozyme PpAPX2.1 belongs to group I. APXs in the selected plant species show high evolutionary conservation and are able to divide into seven groups, group I to VII. Members in the groups contain abundant phosphorylation sites. Group I and VII have only protein kinase C site. Additionally, promoters of the APXs contain abundant stress-related cis-elements. APX is comprised of different isozymes, which are encoded by a multi-gene family and found in many compartments of cell); Physcomitrium patens [Wu 2019]
- evolution (APX belongs to the class I heme-peroxidases, isozyme PpAPX2.2 belongs to group I. APXs in the selected plant species show high evolutionary conservation and are able to divide into seven groups, group I to VII. Members in the groups contain abundant phosphorylation sites. Group I and VII have only protein kinase C site. Additionally, promoters of the APXs contain abundant stress-related cis-elements. APX is comprised of different isozymes, which are encoded by a multi-gene family and found in many compartments of cell); Physcomitrium patens [Wu 2019]
- evolution (APX belongs to the class I heme-peroxidases, isozyme PpAPX3 belongs to group II. APXs in the selected plant species show high evolutionary conservation and are able to divide into seven groups, group I to VII. Members in the groups contain abundant phosphorylation sites. Group I and VII have only protein kinase C site. Additionally, promoters of the APXs contain abundant stress-related cis-elements. APX is comprised of different isozymes, which are encoded by a multi-gene family and found in many compartments of cell); Physcomitrium patens [Wu 2019]
- evolution (APX belongs to the class I heme-peroxidases, isozyme PpAPX6-related belongs to group V. APXs in the selected plant species show high evolutionary conservation and are able to divide into seven groups, group I to VII. Members in the groups contain abundant phosphorylation sites. Group I and VII have only protein kinase C site. Additionally, promoters of the APXs contain abundant stress-related cis-elements. APX is comprised of different isozymes, which are encoded by a multi-gene family and found in many compartments of cell); Physcomitrium patens [Wu 2019]
- evolution (APX belongs to the class I heme-peroxidases, isozyme PtAPX-S.1 belongs to group IV. APXs in the selected plant species show high evolutionary conservation and are able to divide into seven groups, group I to VII. Members in the groups contain abundant phosphorylation sites. Group I and VII have only protein kinase C site. Additionally, promoters of the APXs contain abundant stress-related cis-elements. APX is comprised of different isozymes, which are encoded by a multi-gene family and found in many compartments of cell); Populus trichocarpa [Wu 2019]
- evolution (APX belongs to the class I heme-peroxidases, isozyme PtAPX-S.2 belongs to group IV. APXs in the selected plant species show high evolutionary conservation and are able to divide into seven groups, group I to VII. Members in the groups contain abundant phosphorylation sites. Group I and VII have only protein kinase C site. Additionally, promoters of the APXs contain abundant stress-related cis-elements. APX is comprised of different isozymes, which are encoded by a multi-gene family and found in many compartments of cell); Populus trichocarpa [Wu 2019]
- evolution (APX belongs to the class I heme-peroxidases, isozyme PtAPX-TL29 belongs to group VII. APXs in the selected plant species show high evolutionary conservation and are able to divide into seven groups, group I to VII. Members in the groups contain abundant phosphorylation sites. Group I and VII have only protein kinase C site. Additionally, promoters of the APXs contain abundant stress-related cis-elements. APX is comprised of different isozymes, which are encoded by a multi-gene family and found in many compartments of cell); Populus trichocarpa [Wu 2019]
- evolution (APX belongs to the class I heme-peroxidases, isozyme PtAPX.3 belongs to group I. APXs in the selected plant species show high evolutionary conservation and are able to divide into seven groups, group I to VII. Members in the groups contain abundant phosphorylation sites. Group I and VII have only protein kinase C site. Additionally, promoters of the APXs contain abundant stress-related cis-elements. APX is comprised of different isozymes, which are encoded by a multi-gene family and found in many compartments of cell); Populus trichocarpa [Wu 2019]
- evolution (APX belongs to the class I heme-peroxidases, isozyme PtAPX1.1 belongs to group I. APXs in the selected plant species show high evolutionary conservation and are able to divide into seven groups, group I to VII. Members in the groups contain abundant phosphorylation sites. Group I and VII have only protein kinase C site. Additionally, promoters of the APXs contain abundant stress-related cis-elements. APX is comprised of different isozymes, which are encoded by a multi-gene family and found in many compartments of cell); Populus trichocarpa [Wu 2019]
- evolution (APX belongs to the class I heme-peroxidases, isozyme PtAPX1.2 belongs to group I. APXs in the selected plant species show high evolutionary conservation and are able to divide into seven groups, group I to VII. Members in the groups contain abundant phosphorylation sites. Group I and VII have only protein kinase C site. Additionally, promoters of the APXs contain abundant stress-related cis-elements. APX is comprised of different isozymes, which are encoded by a multi-gene family and found in many compartments of cell); Populus trichocarpa [Wu 2019]
- evolution (APX belongs to the class I heme-peroxidases, isozyme PtAPX2 belongs to group I. APXs in the selected plant species show high evolutionary conservation and are able to divide into seven groups, group I to VII. Members in the groups contain abundant phosphorylation sites. Group I and VII have only protein kinase C site. Additionally, promoters of the APXs contain abundant stress-related cis-elements. APX is comprised of different isozymes, which are encoded by a multi-gene family and found in many compartments of cell); Populus trichocarpa [Wu 2019]
- evolution (APX belongs to the class I heme-peroxidases, isozyme PtAPX3 belongs to group II. APXs in the selected plant species show high evolutionary conservation and are able to divide into seven groups, group I to VII. Members in the groups contain abundant phosphorylation sites. Group I and VII have only protein kinase C site. Additionally, promoters of the APXs contain abundant stress-related cis-elements. APX is comprised of different isozymes, which are encoded by a multi-gene family and found in many compartments of cell); Populus trichocarpa [Wu 2019]
- evolution (APX belongs to the class I heme-peroxidases, isozyme PtAPX5 belongs to group II. APXs in the selected plant species show high evolutionary conservation and are able to divide into seven groups, group I to VII. Members in the groups contain abundant phosphorylation sites. Group I and VII have only protein kinase C site. Additionally, promoters of the APXs contain abundant stress-related cis-elements. APX is comprised of different isozymes, which are encoded by a multi-gene family and found in many compartments of cell); Populus trichocarpa [Wu 2019]
- evolution (APX belongs to the class I heme-peroxidases, isozyme PtAPX5-like belongs to group II. APXs in the selected plant species show high evolutionary conservation and are able to divide into seven groups, group I to VII. Members in the groups contain abundant phosphorylation sites. Group I and VII have only protein kinase C site. Additionally, promoters of the APXs contain abundant stress-related cis-elements. APX is comprised of different isozymes, which are encoded by a multi-gene family and found in many compartments of cell); Populus trichocarpa [Wu 2019]
- evolution (APX belongs to the class I heme-peroxidases, isozyme PtAPX6 related belongs to group V. APXs in the selected plant species show high evolutionary conservation and are able to divide into seven groups, group I to VII. Members in the groups contain abundant phosphorylation sites. Group I and VII have only protein kinase C site. Additionally, promoters of the APXs contain abundant stress-related cis-elements. APX is comprised of different isozymes, which are encoded by a multi-gene family and found in many compartments of cell); Populus trichocarpa [Wu 2019]
- evolution (Euglena gracilis contains a photosynthesis-specific APX shared with other phototrophic euglenophytes, along with a putative plastidial APX acquired from and limited to Chloroplastida. Moreover, both diplonemids and euglenids encode a novel clade of peroxidases with a yet unknown function, while most kinetoplastids share a unique hAPX-CCP enzyme exhibiting both the APX and cytochrome c peroxidases (CCP) activities); Euglena gracilis [Skodova-Sverakova 2020]
- evolution (ascorbate peroxidase (APX) is a class I heme peroxidase. Heme peroxidases catalyse the H2O2-dependent oxidation of a wide variety of substrates. The family of heme peroxidases share a common mechanism of oxidation which involves the formation of high-valent Compound I and Compound II intermediates. Ascorbate peroxidase and manganese peroxidase bind some substrates at the gamma-heme edge, others at the delta-heme edge); Pisum sativum [Turner 2018]
- evolution (gene MaAPX1 has a high homology (83.9%) with Arabidopsis thaliana gene APX1); Musa acuminata [Xiao 2021]
- evolution (sequence comparison, phylogenetic analysis and tree); Apium graveolens [Liu 2019]
- evolution (the complex phylogenetic pattern, diversity, and distribution of catalase and APX in euglenozoans testify to their importance for these protists. The distribution of APX and catalase (CAT) in diplonemids is best explained by a scenario, in which the predecessor of these marine protists lacked both enzymes, which were reacquired by horizontal gene transfer from either prokaryotic or eukaryotic sources. Moreover, both diplonemids and euglenids encode a novel clade of peroxidases with a yet unknown function, while most kinetoplastids share a unique hAPX-CCP enzyme exhibiting both the APX and cytochrome c peroxidases (CCP) activities); Leptomonas seymouri, Crithidia thermophila, Novymonas esmeraldas [Skodova-Sverakova 2020]
- malfunction (CrAPX4 knockdown amiRNA lines show low APX activity and CrAPX4 transcript level without a change in CrAPX1 and CrAPX2 transcript levels, and monodehydroascorbate reductase (MDAR), dehydroascorbate reductase (DHAR), and glutathione reductase (GR) activities and transcript levels. Upon exposure to high-light (HL), CrAPX4 knockdown amiRNA lines show a modification in the expression of genes encoding the enzymes in the ascorbate-glutathione cycle, including an increase in transcript level of CrVTC2, a key enzyme for ascorbate (AsA) biosynthesis but a decrease in MDAR and DHAR transcription and activity after 1 h, followed by increases in reactive oxygen species production and lipid peroxidation after 6 h, and exhibit cell death after 9 h. Besides, AsA content and AsA/DHA (dehydroascorbate) ratio decrease in CrAPX4 knockdown amiRNA lines after prolonged HL treatment); Chlamydomonas reinhardtii [Kuo 2020]
- malfunction (downregulation of cytosolic ascorbate peroxidases inhibits the development of sink organs in cotton. Downregulated expression of cAPXs inhibits the development of cotton bolls, fibers, and seeds and reduces the storage capacity of the sink organs. The photosynthetic rate is suppressed in the knockout mutant plants, and the reactive oxygen species level is increased in guard cells. Overexpression of GhAPX1 has little effect on the photosynthetic characteristics of the plants. The decrease of cAPX expression in leaves increases ROS level in stomatal guard cells, leading to the decrease of stomatal aperture, which might decrease the supply of carbon dioxide and water used for photosynthesis. The downregulation of cytosolic ascorbate peroxidases (APXs) decreases the water content and increases the water loss rate in cotton leaf. There is a close relationship between the stomatal opening and the inhibition of plant growth caused by the deficiency of antioxidant enzyme in cells); Gossypium hirsutum [Guo 2020]
- malfunction (ectopic recombinant overexpression of MaAPX1 delays the detached leaf senescence induced by darkness in Arabidopsis thaliana); Musa acuminata [Xiao 2021]
- malfunction (light-induced chloroplast development is enhanced in PtotAPX-overexpressing transgenic Populus tomentosa callus with lower levels of hydrogen peroxide, but is suppressed in PtotAPX antisense transgenic callus with higher levels of hydrogen peroxide); Populus tomentosa [Li 2021]
- malfunction (reduced APX activity, increased H2O2 level, and altered redox state of the ascorbate pool in mature pre-senescing green leaves of the apx6 mutants correlated with the early onset of senescence. Mutants of squamosa promoter binding protein-like7 (SPL7), the master regulator of copper homeostasis and miR398 expression, have a higher APX6 level compared to the wild-type, which further increases under copper deficiency. APX6-deficient mutants prematurely induce senescence programs triggered by the transition to flowering, extended darkness, and ethylene. Mutants of SPL7 show increased levels of APX6 in as yet flowering or senescing plants. The earlier onset of senescence in the mutants is accompanied by higher levels of H2O2 compared with the wild-type and reduced ability to adjust the leaves' redox state); Arabidopsis thaliana [Chen 2021]
- malfunction stromal and thylakoid membrane-bound ascorbate peroxidases (sAPX and tAPX, respectively) knockout mutants do not exhibit a visible phenotype under high-light (HL) stress. PGR5-dependent mechanisms compensate for chloroplast APXs, and vice versa; Arabidopsis thaliana [Kameoka 2021]
- metabolism (Simulated acid rain (SAR)stress (pH 3.5/2.5) destroys the redox state in rice cells and induces H2O2 excessive accumulation, and inhibits growth of rice. Exogenous Ca2+ alleviates SAR-induced inhibition on activities of APX and GR by regulating the concentration, activation, and transcription of their isozymes, and then maintains the redox level of cells and protects cells from oxidative damage, being beneficial to the growth of rice, effect of Ca2+ on contents of AsA and DHA in leaves and roots of rice under the simulated acid rain stress, overview); Oryza sativa Japonica Group [Ma 2021]
- metabolism (chloroplasts with elaborate thylakoids can develop from proplastids in the cells of calli derived from leaf tissues of Populus tomentosa upon exposure to light. Chloroplast development is confirmed at the molecular and cellular levels and transcriptome analysis reveals that genes related to photoreceptors and photosynthesis are significantly upregulated during chloroplast development in a time-dependent manner. In light-induced chloroplast development, a key process is the removal of hydrogen peroxide, in which thylakoid-localized PtotAPX plays a major role); Populus tomentosa [Li 2021]
- metabolism (cytosolic ascorbate peroxidase is S-nitrosylated at the onset of programmed cell death, induced by both heat shock or hydrogen peroxide. S-nitrosylation of Apx is responsible for the rapid decrease in its activity, and the decrease in activity is a precocious event in the programmed cell death signaling pathway, occurring when no cellular death hallmarks are evident); Nicotiana tabacum [de Pinto 2013]
- metabolism (enzyme ascorbate peroxidase 1 (CsAPX1) is involved in ascorbic acid (AsA) metabolism); Camellia sinensis [Li 2020]
- metabolism (methionine sulfoxide reductase B regulates the activity of ascorbate peroxidase of banana fruit, proposed model of the involvement of MaMsrB2-mediated redox modification of methionine in MaAPX1 in regulating ripening and senescence, overview); Musa acuminata [Xiao 2021]
- physiological function (APX is physiologically important to the metabolism of H2O2); Euglena gracilis [Ishikawa 2010]
- physiological function (Euglenozoa recruit APXs as detoxifying enzymes for specific molecular tasks, such as photosynthesis in euglenids and membrane-bound peroxidase activity in kinetoplastids and some diplonemids); Novymonas esmeraldas [Skodova-Sverakova 2020]
- physiological function (Euglenozoa recruit APXs as detoxifying enzymes for specific molecular tasks, such as photosynthesis in euglenids and membrane-bound peroxidase activity in kinetoplastids and some diplonemids. The diplonemid Rhynchopus humris shows very low APX activity despite the fact that the species apparently lacks the corresponding gene. The kinetic parameters of catalase (CAT) suggest yet another explanation for the lack of measurable activity in Rhynchopus humris. The low affinity of CAT to H2O2 implies that it is responsible for the removal of excessive ROS when their concentration is high, while high-affinity APX modulates low concentration of ROS, necessary for cell signaling); Rhynchopus humris [Skodova-Sverakova 2020]
- physiological function (Euglenozoa recruit APXs as detoxifying enzymes for specific molecular tasks, such as photosynthesis in euglenids and membrane-bound peroxidase activity in kinetoplastids and some diplonemids. The kinetoplastid Blastochritidia sp. P57 shows very low APX activity despite the fact that the species apparently lacks the corresponding gene. The kinetic parameters of catalase (CAT) suggest yet another explanation for the lack of measurable activity in Blastocrithidia sp. P57. The low affinity of CAT to H2O2 implies that it is responsible for the removal of excessive ROS when their concentration is high, while high-affinity APX modulates low concentration of ROS, necessary for cell signaling); Blastochritidia sp. P57 [Skodova-Sverakova 2020]
- physiological function (Euglenozoa recruit APXs as detoxifying enzymes for specific molecular tasks, such as photosynthesis in euglenids and membrane-bound peroxidase activity in kinetoplastids and some diplonemids. The respiration rate does not correlate with APX activity); Leptomonas seymouri, Euglena gracilis, Crithidia thermophila [Skodova-Sverakova 2020]
- physiological function (MaAPX1 interacts with methionine sulfoxide reductase B2 (MsrB2) in bananas. Enzyme MaAPX1 might be a target of MaMsrB2 by Co-IP and mass spectrum techniques in banana fruit. The redox state of methionine in MaAPX1 is critical to its activity, and MaMsrB2 can regulate the redox state and activity of MaAPX1. Among the antioxidant enzymes, APX plays a crucial role in scavenging H2O2 by catalyzing the conversion of H2O2 to H2O and O2, using ascorbic acid as the electron donor. APX has a higher affinity than does catalase for H2O2 and contributes maximally to H2O2 detoxification in chloroplasts, cytosol, mitochondria, and peroxisomes, as well as in the apoplastic space. APX is involved in the physiological and developmental response, such as seed germination, leaf senescence, and programmed cell death. APX also participates in environmental stresses in plants, including drought, salt, chilling, photo-oxidative stress, and high temperature. MaAPX 1 might be involved in ripening and senescence in relation to oxidative stress); Musa acuminata [Xiao 2021]

Enzyme: EC 1.11.1.11: L-ascorbate peroxidase.

References:
[Ishikawa 2010] Ishikawa, T.; Tajima, N.; Nishikawa, H.; Gao, Y.; Rapolu, M.; Shibata, H.; Sawa, Y.; Shigeoka, S. Euglena gracilis ascorbate peroxidase forms an intramolecular dimeric structure: its unique molecular characterization (2010), Biochem. J., 426, 125-134.
[de Pinto 2013] de Pinto, M.C.; Locato, V.; Sgobba, A.; Romero-Puertas, M.D.; Gadadeta, C.; Delledonne, M.; De Gara, L. S-Nitrosylation of ascorbate peroxidase is part of programmed cell death signaling in tobacco Bright Yellow-2 cells (2013), Plant Physiol., 163, 1766-1775 .
[Xiao 2021] Xiao, L.; Jiang, G.; Yan, H.; Lai, H.; Su, X.; Jiang, Y.; Duan, X. Methionine sulfoxide reductase B regulates the activity of ascorbate peroxidase of banana fruit (2021), Antioxidants (Basel), 10, 310 .
[Liu 2019] Liu, J.X.; Feng, K.; Duan, A.Q.; Li, H.; Yang, Q.Q.; Xu, Z.S.; Xiong, A.S. Isolation, purification and characterization of an ascorbate peroxidase from celery and overexpression of the AgAPX1 gene enhanced ascorbate content and drought tolerance in Arabidopsis (2019), BMC Plant Biol., 19, 488 .
[Guo 2020] Guo, K.; Li, Z.; Tian, H.; Du, X.; Liu, Z.; Huang, H.; Wang, P.; Ye, Z.; Zhang, X.; Tu, L. Cytosolic ascorbate peroxidases plays a critical role in photosynthesis by modulating reactive oxygen species level in stomatal guard cell (2020), Front. Plant Sci., 11, 0000 .
[Kaur 2021] Kaur, S.; Prakash, P.; Bak, D.H.; Hong, S.H.; Cho, C.; Chung, M.S.; Kim, J.H.; Lee, S.; Bai, H.W.; Lee, S.Y.; Chung, B.Y.; Lee, S.S. Regulation of dual activity of ascorbate peroxidase 1 from Arabidopsis thaliana by conformational changes and posttranslational modifications (2021), Front. Plant Sci., 12, 678111 .
[Li 2021] Li, C.; Liu, Y.; Liu, X.; Mai, K.K.K.; Li, J.; Guo, X.; Zhang, C.; Li, H.; Kang, B.H.; Hwang, I.; Lu, H. Chloroplast thylakoid ascorbate peroxidase PtotAPX plays a key role in chloroplast development by decreasing hydrogen peroxide in Populus tomentosa (2021), J. Exp. Bot., 72, 4333-4354 .
[Turner 2018] Turner, D.D.; Lad, L.; Kwon, H.; Basran, J.; Carr, K.H.; Moody, P.C.E.; Raven, E.L. The role of Ala134 in controlling substrate binding and reactivity in ascorbate peroxidase (2018), J. Inorg. Biochem., 180, 230-234 .
[Ma 2019] Ma, W.; Yang, Y. Cloning, expression and purification of an ascorbate peroxidase gene from Rhus chinensis (2019), J. Plant Biochem. Biotechnol., 28, 223-229 .
[Skodova-Sverakova 2020] Skodova-Sverakova, I.; Zahonova, K.; Buckova, B.; Fuessy, Z.; Yurchenko, V.; Lukes, J. Catalase and ascorbate peroxidase in Euglenozoan protists (2020), Pathogens, 9, 317 .
[Kameoka 2021] Kameoka, T.; Okayasu, T.; Kikuraku, K.; Ogawa, T.; Sawa, Y.; Yamamoto, H.; Ishikawa, T.; Maruta, T. Cooperation of chloroplast ascorbate peroxidases and proton gradient regulation 5 is critical for protecting Arabidopsis plants from photo-oxidative stress (2021), Plant J., 107, 876-892 .
[Chen 2021] Chen, C.; Galon, Y.; Rahmati Ishka, M.; Malihi, S.; Shimanovsky, V.; Twito, S.; Rath, A.; Vatamaniuk, O.K.; Miller, G. Ascrobate peroxidase6 delays the onset of age-dependent leaf senescence (2021), Plant Physiol., 185, 441-456 .
[Li 2020] Li, H.; Liu, J.X.; Wang, Y.; Zhuang, J. The ascorbate peroxidase 1 regulates ascorbic acid metabolism in fresh-cut leaves of tea plant during postharvest storage under light/dark conditions (2020), Plant Sci., 296, 110500 .
[Ma 2021] Ma, Y.; Ren, X.; Liang, C. Exogenous Ca2+ enhances antioxidant defense in rice to simulated acid rain by regulating ascorbate peroxidase and glutathione reductase (2021), Planta, 254, 41 .
[Wu 2019] Wu, B.; Wang, B. Comparative analysis of ascorbate peroxidases (APXs) from selected plants with a special focus on Oryza sativa employing public databases (2019), PLoS ONE, 14, e0226543 .
[Kuo 2020] Kuo, E.Y.; Cai, M.S.; Lee, T.M. Ascorbate peroxidase 4 plays a role in the tolerance of Chlamydomonas reinhardtii to photo-oxidative stress (2020), Sci. Rep., 10, 13287 .